Organism: Homo sapiens

Regulation collected from pathway and interaction resources:
- Signalling regulators without a cited paper, each activates [this gene product]: RTN3 [Wang]
- Binding partners, no direction known: ATP5MF [HPRD, SPIKE; PMID 16169070]; COPS6 [HPRD, SPIKE; PMID 16169070]; EEF1G [HPRD, SPIKE; PMID 16169070]; EIF6 [HPRD, SPIKE; PMID 16169070]; GDF9 [HPRD, SPIKE; PMID 16169070]; KAT5 [HPRD, SPIKE; PMID 16169070]; POLA2 [HPRD, SPIKE; PMID 16169070]; PTN [HPRD, SPIKE; PMID 16169070, 16713569]; SETDB1 [HPRD, SPIKE; PMID 16169070]

Intercellular roles and location: ecm, extracellular, intracellular, transmembrane

Target: CRELD1
Identifier: Q96HD1
Protein name: Protein disulfide isomerase CRELD1